MNXR115750: CDP-diacylglycerol diphosphatase

Reaction: CMP + a phosphatidate + 2 H(+) = a CDP-diacylglycerol + H2O
Mass and charge balanced.
EC numbers: 3.6.1.26 (CDP-diacylglycerol diphosphatase)

The same reaction in each source database:
- MetaCyc CDPDIGLYPYPHOSPHA-RXN: a CDP-diacylglycerol + H2O => a phosphatidate + CMP + 2 H+
